Agmatine biosynthesis in Saccharolobus islandicus (strain M.16.27) (Sulfolobus islandicus)

Class: Amine and polyamine biosynthesis

Sub-pathway: agmatine from L-arginine
Step 1 of 1: Arginine decarboxylase proenzyme, gene M1627_1704, UniProt C3N6F7, EC 4.1.1.19
  L-arginine + H(+) = agmatine + CO2 [RHEA:17641]
  Cofactors: pyruvate
  Evidence for the pathway: by sequence model
